Transport systems of one family in the Transporter Classification Database (α-Type Channels).

Pore-forming Hemoglobin-α of 142 aas (Morrill and Kostellow 2016).
Example: Hemoglobin-α of Homo sapiens
Protein: HBA1 (P69905) - Hemoglobin subunit alpha - Homo sapiens (Human)
Structures: 1A00, 1A01, 1A0U, 1A0Z, 1A3N, 1A3O, 1A9W, 1ABW, 1ABY, 1AJ9, 1B86, 1BAB, 1BBB, 1BIJ, 1BUW, 1BZ0, 1BZ1, 1BZZ, 1C7B, 1C7C, 1C7D, 1CLS, 1CMY, 1COH, 1DKE, 1DXT, 1DXU, 1DXV, 1FDH, 1FN3, 1G9V, 1GBU, 1GBV, 1GLI, 1GZX, 1HAB, 1HAC, 1HBA, 1HBB, 1HBS, 1HCO, 1HDB, 1HGA, 1HGB, 1HGC, 1HHO, 1IRD, 1J3Y, 1J3Z, 1J40, 1J41, 1J7S, 1J7W, 1J7Y, 1JY7, 1K0Y, 1K1K, 1KD2, 1LFL, 1LFQ, 1LFT, 1LFV, 1LFY, 1LFZ, 1LJW, 1M9P, 1MKO, 1NEJ, 1NIH, 1NQP, 1O1I, 1O1J, 1O1K, 1O1L, 1O1M, 1O1N, 1O1O, 1O1P, 1QI8, 1QSH, 1QSI, 1QXD, 1QXE, 1R1X, 1R1Y, 1RPS, 1RQ3, 1RQ4, 1RQA, 1RVW, 1SDK, 1SDL, 1SHR, 1SI4, 1THB, 1UIW, 1VWT, 1XXT, 1XY0, 1XYE, 1XZ2, 1XZ4, 1XZ5, 1XZ7, 1XZU, 1XZV, 1Y01, 1Y09, 1Y0A, 1Y0C, 1Y0D, 1Y0T, 1Y0W, 1Y22, 1Y2Z, 1Y31, 1Y35, 1Y45, 1Y46, 1Y4B, 1Y4F, 1Y4G, 1Y4P, 1Y4Q, 1Y4R, 1Y4V, 1Y5F, 1Y5J, 1Y5K, 1Y7C, 1Y7D, 1Y7G, 1Y7Z, 1Y83, 1Y85, 1Y8W, 1YDZ, 1YE0, 1YE1, 1YE2, 1YEN, 1YEO, 1YEQ, 1YEU, 1YEV, 1YFF, 1YG5, 1YGD, 1YGF, 1YH9, 1YHE, 1YHR, 1YIE, 1YIH, 1YVQ, 1YVT, 1YZI, 1Z8U, 2D5Z, 2D60, 2DN1, 2DN2, 2DN3, 2DXM, 2H35, 2HBC, 2HBD, 2HBE, 2HBF, 2HBS, 2HCO, 2HHB, 2HHD, 2HHE, 2M6Z, 2W6V, 2W72, 2YRS, 3B75, 3D17, 3D7O, 3DUT, 3HHB, 3HXN, 3IA3, 3IC0, 3IC2, 3KMF, 3NL7, 3NMM, 3ODQ, 3ONZ, 3OO4, 3OO5, 3OVU, 3P5Q, 3QJB, 3QJC, 3QJD, 3QJE, 3R5I, 3S48, 3S65, 3S66, 3SZK, 3WCP, 3WHM, 4FC3, 4HHB, 4IJ2, 4L7Y, 4M4A, 4M4B, 4MQC, 4MQG, 4MQH, 4MQI, 4MQJ, 4MQK, 4N7N, 4N7O, 4N7P, 4N8T, 4NI0, 4NI1, 4ROL, 4ROM, 4WJG, 4X0L, 4XS0, 5E29, 5E6E, 5E83, 5EE4, 5HU6, 5HY8, 5JDO, 5KDQ, 5KSI, 5KSJ, 5NI1, 5SW7, 5U3I, 5UCU, 5UFJ, 5URC, 5VMM, 5WOG, 5WOH, 5X2R, 5X2S, 5X2T, 5X2U, 6BB5, 6BNR, 6BWP, 6BWU, 6DI4, 6HAL, 6HBW, 6HK2, 6KA9, 6KAE, 6KAH, 6KAI, 6KAO, 6KAP, 6KAQ, 6KAR, 6KAS, 6KAT, 6KAU, 6KAV, 6KYE, 6L5V, 6L5W, 6L5X, 6L5Y, 6LCW, 6LCX, 6NBC, 6NBD, 6NQ5, 6TB2

Pore-forming hemoglobin-β of 147 aas (Morrill and Kostellow 2016).
Example: Hemoglobin-β of Homo sapiens
Protein: HBB (P68871) - Hemoglobin subunit beta - Homo sapiens (Human)
Structures: 1A00, 1A01, 1A0U, 1A0Z, 1A3N, 1A3O, 1ABW, 1ABY, 1AJ9, 1B86, 1BAB, 1BBB, 1BIJ, 1BUW, 1BZ0, 1BZ1, 1BZZ, 1C7B, 1C7C, 1C7D, 1CBL, 1CBM, 1CH4, 1CLS, 1CMY, 1COH, 1DKE, 1DXT, 1DXU, 1DXV, 1FN3, 1G9V, 1GBU, 1GBV, 1GLI, 1GZX, 1HAB, 1HAC, 1HBA, 1HBB, 1HBS, 1HCO, 1HDB, 1HGA, 1HGB, 1HGC, 1HHO, 1IRD, 1J3Y, 1J3Z, 1J40, 1J41, 1J7S, 1J7W, 1J7Y, 1JY7, 1K0Y, 1K1K, 1KD2, 1LFL, 1LFQ, 1LFT, 1LFV, 1LFY, 1LFZ, 1LJW, 1M9P, 1MKO, 1NEJ, 1NIH, 1NQP, 1O1I, 1O1J, 1O1K, 1O1L, 1O1M, 1O1N, 1O1O, 1O1P, 1QI8, 1QSH, 1QSI, 1QXD, 1QXE, 1R1X, 1R1Y, 1RPS, 1RQ3, 1RQ4, 1RQA, 1RVW, 1SDK, 1SDL, 1THB, 1UIW, 1VWT, 1XXT, 1XY0, 1XYE, 1XZ2, 1XZ4, 1XZ5, 1XZ7, 1XZU, 1XZV, 1Y09, 1Y0A, 1Y0C, 1Y0D, 1Y0T, 1Y0W, 1Y22, 1Y2Z, 1Y31, 1Y35, 1Y45, 1Y46, 1Y4B, 1Y4F, 1Y4G, 1Y4P, 1Y4Q, 1Y4R, 1Y4V, 1Y5F, 1Y5J, 1Y5K, 1Y7C, 1Y7D, 1Y7G, 1Y7Z, 1Y83, 1Y85, 1Y8W, 1YDZ, 1YE0, 1YE1, 1YE2, 1YEN, 1YEO, 1YEQ, 1YEU, 1YEV, 1YFF, 1YG5, 1YGD, 1YGF, 1YH9, 1YHE, 1YHR, 1YIE, 1YIH, 1YVQ, 1YVT, 1YZI, 2D5Z, 2D60, 2DN1, 2DN2, 2DN3, 2DXM, 2H35, 2HBC, 2HBD, 2HBE, 2HBF, 2HBS, 2HCO, 2HHB, 2HHD, 2HHE, 2M6Z, 2W6V, 2W72, 2YRS, 3B75, 3D17, 3D7O, 3DUT, 3HHB, 3HXN, 3IC0, 3IC2, 3KMF, 3NL7, 3NMM, 3ODQ, 3ONZ, 3OO4, 3OO5, 3P5Q, 3QJB, 3QJC, 3QJD, 3QJE, 3R5I, 3S65, 3S66, 3SZK, 3W4U, 3WCP, 3WHM, 4FC3, 4HHB, 4IJ2, 4L7Y, 4M4A, 4M4B, 4MQC, 4MQG, 4MQH, 4MQI, 4N7N, 4N7O, 4N7P, 4N8T, 4NI0, 4NI1, 4ROL, 4ROM, 4WJG, 4X0L, 4XS0, 5E29, 5E6E, 5E83, 5EE4, 5HU6, 5HY8, 5JDO, 5KDQ, 5KSI, 5KSJ, 5NI1, 5SW7, 5U3I, 5UCU, 5UFJ, 5URC, 5VMM, 5WOG, 5WOH, 5X2R, 5X2S, 5X2T, 5X2U, 6BB5, 6BNR, 6BWP, 6BWU, 6DI4, 6FQF, 6HAL, 6HBW, 6HK2, 6KA9, 6KAE, 6KAH, 6KAI, 6KAO, 6KAP, 6KAQ, 6KAR, 6KAS, 6KAT, 6KAU, 6KAV, 6KYE, 6L5V, 6L5W, 6L5X, 6L5Y, 6LCW, 6LCX, 6NBC, 6NBD, 6NQ5, 6TB2

Pore-forming myoglobin of 154 aas (Morrill and Kostellow 2016).
Example: Myoglobin of Homo sapiens
Protein: MB (P02144) - Myoglobin - Homo sapiens (Human)
Structures: 3RGK

Pore-forming neuroglobin of 151 aas (Morrill and Kostellow 2016).
Example: Neuroglobin of Homo sapiens
Protein: NGB (Q9NPG2) - Neuroglobin - Homo sapiens (Human) - Perikaryon
Structures: 1OJ6, 4MPM

Pore-forming cytoglobin of 154 aas (Morrill and Kostellow 2016).
Example: Cytoglobin of Homo sapiens
Protein: CYGB (Q8WWM9) - Cytoglobin - Homo sapiens (Human) - 1 TMS - Cytoplasm
Structures: 1UMO, 1URV, 1URY, 1UT0, 1UX9, 1V5H, 2DC3, 3AG0, 4B3W

The entry described above is The Pore-forming Globin (Globin) Family (TC 1.A.107).